Organism: Homo sapiens

Ligands in cell-cell communication lists:
OGN (Mimecan): listed by CellPhoneDB (via LIANA), NicheNet v2

Receptor: HLA-DRB1
Protein name: HLA class II histocompatibility antigen, DRB1 beta chain